Caption: Isoenzymes of central carbon metabolism. (A) Schematic representation of the contribution of PGKs in the photosynthesis (consuming ATP), and glycolytic pathway (generating ATP). Invertase (INV), sucrose synthase (SUS), hexokinase (HK), Sucrose-6-P synthase (SPS), Sucrose-6-P phosphatase (SPP), UDP-glucose pyrophosphorylase (UGPase), Phosphofructokinase (PFK), Aldolase (ALD), triose-P isomerase (TPI), Glyceraldehyde dehydrogenase (GAPDH), non-phosphorylating GAPDH (nP-GAPDH), Phosphoglycerate mutase (PGM), Enolase (ENO), Pyruvate kinase (PK), Tricarboxilic acid cycle (TCA), amino acid synthesis (AA), Amylase (AMY), Debranching enzyme (DE), ADP-glucose pyrophosphorylase (AGPase), starch synthase (SS), Branching enzyme (BE), hexose-phosphate pool (HP), triose sugar phosphates (C3), treose sugar phosphates (C4), pentose sugar phosphates (C5), hexose sugar phosphates (C6), septose sugar phosphates (C7), Ribulose1,5,bP carboxylase oxigenase (Rubisco), Calvin-Benson-Bassham cycle (CBB). (B) Number of glycolytic isozymes (PK, ENO, PGM, PGK, GAPDH, TPI and ALD) from plants, animals and bacteria. The number of isozymes was obtained on January 2020 from https://www.plantcyc.org/ and https://biocyc.org/.
Paper: The Phosphoglycerate Kinase (PGK) Gene Family of Maize (Zea mays var. B73). Julio A. Massange-Sánchez, et al. Plants (Basel). 2020 Dec;9(12):1639. PMC7761438, F1
Pathway figure: Isoenzymes of central carbon metabolism
